# deoxyhypusine synthase
EC 2.5.1.46
Class: Transferases > Transferring alkyl or aryl groups, other than methyl groups > Transferring alkyl or aryl groups, other than methyl groups (only sub-subclass identified to date)
Systematic name: [eIF5A-precursor]-lysine:spermidine 4-aminobutyltransferase (propane-1,3-diamine-forming)
Also called: spermidine:eIF5A-lysine 4-aminobutyltransferase (propane-1,3-diamine-forming)

Reaction:
* [eIF5A-precursor]-lysine + spermidine = [eIF5A-precursor]-deoxyhypusine + propane-1,3-diamine (overall reaction)
* (1a) spermidine + NAD+ = dehydrospermidine + NADH
* (1b) dehydrospermidine + [enzyme]-lysine = N-(4-aminobutylidene)-[enzyme]-lysine + propane-1,3-diamine
* (1c) N-(4-aminobutylidene)-[enzyme]-lysine + [eIF5A-precursor]-lysine = N-(4-aminobutylidene)-[eIF5A-precursor]-lysine + [enzyme]-lysine
* (1d) N-(4-aminobutylidene)-[eIF5A-precursor]-lysine + NADH + H+ = [eIF5A-precursor]-deoxyhypusine + NAD+

Reactions in KEGG:
* [eIF5A-precursor]-lysine + Spermidine <=> [eIF5A-precursor]-deoxyhypusine + 1,3-Diaminopropane (R05329)
* Spermidine + NAD+ <=> Dehydrospermidine + NADH + H+ (R07477)
* Dehydrospermidine + [eIF5A-precursor]-lysine <=> N-(4-Aminobutylidene)-[eIF5A-precursor]-lysine + 1,3-Diaminopropane (R07479)
* N-(4-Aminobutylidene)-[eIF5A-precursor]-lysine + [eIF5A-precursor]-lysine <=> N-(4-Aminobutylidene)-[eIF5A-precursor]-lysine + [eIF5A-precursor]-lysine (R07480)
* N-(4-Aminobutylidene)-[eIF5A-precursor]-lysine + NADH + H+ <=> [eIF5A-precursor]-deoxyhypusine + NAD+ (R07478)

Substrates:
* [eIF5A-precursor]-lysine; spermidine; NAD+; dehydrospermidine; [enzyme]-lysine; N-(4-aminobutylidene)-[enzyme]-lysine; N-(4-aminobutylidene)-[eIF5A-precursor]-lysine; NADH; H+

Products:
* [eIF5A-precursor]-deoxyhypusine; propane-1,3-diamine; dehydrospermidine; NADH; N-(4-aminobutylidene)-[enzyme]-lysine; N-(4-aminobutylidene)-[eIF5A-precursor]-lysine; [enzyme]-lysine; NAD+

Comment:
* The eukaryotic initiation factor eIF5A contains a hypusine residue that is essential for activity. This enzyme catalyses the first reaction of hypusine formation from one specific lysine residue of the eIF5A precursor. The reaction occurs in four steps: NAD+-dependent dehydrogenation of spermidine (1a), formation of an enzyme-imine intermediate by transfer of the 4-aminobutylidene group from dehydrospermidine to the active site lysine residue (Lys329 for the human enzyme; 1b), transfer of the same 4-aminobutylidene group from the enzyme intermediate to the e1F5A precursor (1c), reduction of the e1F5A-imine intermediate to form a deoxyhypusine residue (1d). Hence the overall reaction is transfer of a 4-aminobutyl group. For the plant enzyme, homospermidine can substitute for spermidine and putrescine can substitute for the lysine residue of the eIF5A precursor. Hypusine is formed from deoxyhypusine by the action of EC 1.14.99.29, deoxyhypusine monooxygenase.

Orthologs:
* deoxyhypusine synthase (DHPS, dys, K00809): human DHPS; budding yeast DYS1; Arabidopsis DHS

History:
* EC 2.5.1.46 provisional version created 1999 as EC 1.1.1.249 deleted 1999, revised and reinstated 2001 as EC 2.5.1.46

References:
* Wolff EC et al. Cleavage of spermidine as the first step in deoxyhypusine synthesis. The role of  NAD. J Biol Chem 265:4793-9 (1990) PMID:2108161
* Wolff EC et al. Enzyme-substrate intermediate formation at lysine 329 of human deoxyhypusine synthase. J Biol Chem 272:15865-71 (1997) PMID:9188485
* Chen KY and Liu AY. Biochemistry and function of hypusine formation on eukaryotic initiation factor 5A. Biol Signals 6:105-9 (1997) PMID:9285092
* Ober D and Hartmann T. Deoxyhypusine synthase from tobacco. cDNA isolation, characterization, and bacterial expression of an enzyme with extended substrate specificity. J Biol Chem 274:32040-7 (1999) PMID:10542236
* Ober D and Hartmann T. Homospermidine synthase, the first pathway-specific enzyme of pyrrolizidine alkaloid biosynthesis, evolved from deoxyhypusine synthase. Proc Natl Acad Sci U S A 96:14777-82 (1999) PMID:10611289
* Wolff EC and Park MH. Identification of lysine350 of yeast deoxyhypusine synthase as the site of enzyme intermediate formation. PMID:10028184
* Wolff EC et al. Deoxyhypusine synthase generates and uses bound NADH in a transient hydride transfer mechanism. J Biol Chem 275:9170-7 (2000) PMID:10734052
* Joe YA et al. Cloning and expression of human deoxyhypusine synthase cDNA. Structure-function studies with the recombinant enzyme and mutant proteins. J Biol Chem 270:22386-92 (1995) PMID:7673224
* Tao Y and Chen KY. Molecular cloning and functional expression of Neurospora deoxyhypusine synthase cDNA and identification of yeast deoxyhypusine synthase cDNA. J Biol Chem 270:23984-7 (1995) PMID:7592594
